Organism: Methylococcus capsulatus (strain ATCC 33009 / NCIMB 11132 / Bath)

Sub-pathway: ADP-L-glycero-beta-D-manno-heptose from D-glycero-beta-D-manno-heptose 7-phosphate
Step 1 of 4: Bifunctional protein HldE, gene hldE (MCA1736), UniProt Q607M3, EC 2.7.1.167, 2.7.7.70
  D-glycero-beta-D-manno-heptose 7-phosphate + ATP = D-glycero-beta-D-manno-heptose 1,7-bisphosphate + ADP + H(+) [RHEA:27473]
  D-glycero-beta-D-manno-heptose 1-phosphate + ATP + H(+) = ADP-D-glycero-beta-D-manno-heptose + diphosphate [RHEA:27465]
  Function: Catalyzes the phosphorylation of D-glycero-D-manno-heptose 7-phosphate at the C-1 position to selectively form D-glycero-beta-D-manno-heptose-1,7-bisphosphate.
  Function: Catalyzes the ADP transfer from ATP to D-glycero-beta-D-manno-heptose 1-phosphate, yielding ADP-D-glycero-beta-D-manno-heptose.
  Evidence for the pathway: by sequence model
Step 3 of 4: Bifunctional protein HldE, gene hldE (MCA1736), UniProt Q607M3, EC 2.7.1.167, 2.7.7.70
  D-glycero-beta-D-manno-heptose 7-phosphate + ATP = D-glycero-beta-D-manno-heptose 1,7-bisphosphate + ADP + H(+) [RHEA:27473]
  D-glycero-beta-D-manno-heptose 1-phosphate + ATP + H(+) = ADP-D-glycero-beta-D-manno-heptose + diphosphate [RHEA:27465]
  Evidence for the pathway: by sequence model

Pathway: ADP-L-glycero-beta-D-manno-heptose biosynthesis (nucleotide-sugar biosynthesis) in Methylococcus capsulatus (strain ATCC 33009 / NCIMB 11132 / Bath).
